s1pr2, sphingosine-1-phosphate receptor 2 (Danio rerio)

Lipid-related gene in the LIPID MAPS Proteome Database (LMP011513). Gene ID 170457. UniProt Q9I8K8.

Synonyms: mil; edg5; s1p2
Alternate names: sphingosine 1-phosphate receptor 2; miles apart; S1P receptor 2; S1P receptor Edg-5; sphingosine 1-phosphate receptor Edg-5; endothelial differentiation, sphingolipid G-protein-coupled receptor, 5
Disease: Note=Defects in s1pr2 are a cause of heart development abnormality named miles apart (mil). In all vertebrates, the myocardial progenitors involute early during gastrulation and come to occupy bilateral positions in the anterior lateral plate mesoderm (LPM). During somitogenesis, these cells undergo a second phase of migration toward the midline and fuse to form the definitive heart tube. Defects in S1PR2 disrupt this process, leading to the formation of two laterally positioned hearts (cardia bifida). The mil phenotype for which two recessive alleles exist, mil(m93) and mil(te273) are fully penetrant. Mil(m93)/mil(te273) transheterozygous embryos display the same phenotype as homozygotes for either single mutant allele. In addition to cardia bifida, mil mutants display epithelial tail blisters, indicative of a defect in epithelial integrity.
Function: Receptor for the lysosphingolipid sphingosine 1- phosphate (S1P). S1P receptor is critical for cell migration and epithlial integrity during vertebrate embryogenesis.
Similarity: Belongs to the G-protein coupled receptor 1 family. {ECO:0000255 PROSITE-ProRule:PRU00521}.
Subcellular Location: Cell membrane; Multi-pass membrane protein.
Reactome pathways: G alpha (i) signalling events; Lysosphingolipid and LPA receptors
GO function: sphingosine-1-phosphate receptor activity (IEA)
GO process: anterior lateral line neuromast development (IMP); anterior lateral line neuromast hair cell development (IMP); cardioblast migration to the midline involved in heart rudiment formation (IMP); cell migration involved in gastrulation (IMP); convergent extension involved in gastrulation (IDA); embryonic heart tube morphogenesis (IMP); embryonic viscerocranium morphogenesis (IGI); heart development (IMP); heart morphogenesis (IMP); mesodermal cell migration (IGI); negative regulation of cell migration (IMP); otolith development (IMP); posterior lateral line neuromast hair cell development (IMP); regulation of cartilage development (IMP); semicircular canal development (IMP); sphingosine-1-phosphate signaling pathway (IMP); vasculature development (IGI)
GO component: integral component of membrane (IEA); plasma membrane (IEA)
Domains: EDG-1 sphingosine 1-phosphate receptor; EDG-5 sphingosine 1-phosphate receptor; G protein-coupled receptor, rhodopsin-like; GPCR, rhodopsin-like, 7TM; Sphingosine 1-phosphate receptor